probable heme utilization protein precursor (PA1302); also called hxuC

Organism: Pseudomonas aeruginosa PAO1
Location: Outer Membrane
General function: transport, cell surface receptor signaling pathway, heme transport
Specific function: receptor activity, transporter activity, signaling receptor activity, heme transporter activity